Pathway figure: Mechanism of the protective effects of crocin in skin cancer
Paper: Investigation of the Ability of Crocin to Treat Skin Cancer Chemically Induced in Mice via the Inhibition of the Wnt/β-Catenin and Fibrotic Pathway. Abdullah Alyoussef. Cureus. 2023 May;15(5):e38596. PMC10239655, F6

Caption: NFκB, nuclear factor κB; TGF-β, transforming growth factor-β; TNF-α, tumor necrosis factor-α.
